# alkylglycerone-phosphate synthase
EC 2.5.1.26
Class: Transferases > Transferring alkyl or aryl groups, other than methyl groups > Transferring alkyl or aryl groups, other than methyl groups (only sub-subclass identified to date)
Systematic name: 1-acyl-glycerone-3-phosphate:long-chain-alcohol O-3-phospho-2-oxopropanyltransferase
Also called: alkyldihydroxyacetonephosphate synthase; alkyldihydroxyacetone phosphate synthetase; alkyl DHAP synthetase; alkyl-DHAP; dihydroxyacetone-phosphate acyltransferase (ambiguous); DHAP-AT

Reaction:
1-acyl-glycerone 3-phosphate + a long-chain alcohol = an alkyl-glycerone 3-phosphate + a long-chain acid anion

Reactions in KEGG:
Acylglycerone phosphate + Long-chain alcohol <=> O-Alkylglycerone phosphate + Long-chain acid anion (R04311)

Substrates:
1-acyl-glycerone 3-phosphate; long-chain alcohol

Products:
alkyl-glycerone 3-phosphate; long-chain acid anion

Pathways:
Ether lipid metabolism (map00565)
Metabolic pathways (map01100)

Comment:
The ester-linked fatty acid of the substrate is cleaved and replaced by a long-chain alcohol in an ether linkage.

Orthologs:
alkyldihydroxyacetonephosphate synthase (AGPS, agpS, K00803): human AGPS

History:
EC 2.5.1.26 created 1984

References:
Brown AJ and Snyder F. Alkyldihydroxyacetone-P synthase. Solubilization, partial purification, new assay method, and evidence for a ping-pong mechanism. J Biol Chem 257:8835-9 (1982) PMID:7096336
Wykle RL et al. The role of acyldihydroxyacetone phosphate, reduced nicotinamide adenine dinucleotide, and reduced nicotinamide adenine dinucleotide phosphate in the biosynthesis of O-alkyl glycerolipids by microsomal enzymes of Ehrlich ascites tumor. J Biol Chem 247:2944-8 (1972) PMID:4401994
